Organism: Crotalus durissus terrificus
Assembly: Heterooctamer

Components:
Snaclec convulxin subunit alpha, UniProt O93426, 4 copies
Snaclec convulxin subunit beta, UniProt O93427, 4 copies

PDB structures: 1uos
Evidence: physical interaction evidence used in manual assertion (ECO:0000353); wwpdb:1umr
References: PMID 35304541, PMID 14684891

Complex: Convulxin venom toxin complex
Complex Portal accession: CPX-2810

C-type lectin-related protein complex that is a potent platelet agonist acting on glycoprotein VI collagen receptor (GPVI) to induce platelet aggregation. May also activate the NLRP3 inflammasome complex (CPX-4141) in peripheral blood mononuclear cells.

Gene Ontology: toxin activity (GO:0090729); positive regulation of platelet aggregation (GO:1901731); modulation of process of another organism (GO:0035821)